Activation of inflammation pathway
Key event 2009, AOP-Wiki

Level of organisation: Cellular
Upstream events: Non-coding RNA expression profile alteration; NFE2/Nrf2 repression; Increase, Oxidative Stress; Release, Cytokine; Necrosis; Pyroptosis
Downstream events: Pulmonary inflammation; increased，Vascular endothelial dysfunction; Increase, Liver fibrosis
Taxa (evidence): mammals (high)
Life stages: Not Otherwise Specified (high)
Sex: Unspecific (high)

Part of:
- Adverse outcome pathway of PM-induced respiratory toxicity (AOP 452, as key event)
- Nrf2 inhibition leading to vascular disrupting effects via inflammation pathway (AOP 507, as key event)
- The AOP framework on ROS-mediated oxidative stress induced vascular disrupting effects (AOP 511, as key event)
- Co-exposure to microplastics and cadmium leading to progression from NAFLD to liver tumorigenesis (AOP 638, as key event)

How it works:
Cell damage activates inflammatory pathways through signals both inside and outside the cell. Under stress, breakdown of the mitochondrial membrane (MOMP) releases damage signals into the cell fluid such as mitochondrial DNA (mtDNA) [1]and double-stranded RNA (dsRNA)[2, 3], and reducing protective proteins (IAPs)[4]. These released signals turn on major inflammation pathways. At the same time, the loss of IAPs activat,es NF-κB to produce inflammatory cytokines[5, 6]. Also, Toll-like receptors (TLRs) may recognize damage and pathogen signals through two main pathways: MyD88-dependent and TRIF-dependent[7]. The MyD88 pathway turns on NF-κB and MAPK to release inflammatory cytokines[8], while the TRIF pathway activates IRF3 to produce type I interferons. Together, these pathways work to strengthen and maintain the overall inflammatory response.

How it is measured or detected:
1. Sequencing & Transcriptomics: Bulk RNA-seq and single-cell RNA-seq to quantify gene expression dynamics, activation states, and downstream transcriptional pathways[9, 10] ;
2. Proteomics & Epigenomics: Mass spectrometry-based proteomics and chromatin accessibility profiling (e.g., ATAC-seq) to evaluate protein expression profiles and accessible transcription factor binding motifs (e.g., RUNX1, KLF6, RELB, IRF5, JUNB, RFX2) [9, 11, 12];
3. Protein Modifications & Translocation: Western blotting, phospho-flow cytometry, and nuclear/cytoplasmic fractionation to detect intracellular kinase phosphorylation cascades (e.g., ERK1/2, p38 MAPK, JNK, AKT, SYK, Src, JAK1/2, STAT3, MEK, PKC, TAK1), nuclear translocation of transcription factors (e.g., STAT3, NF-κB/p65, ERK), and membrane spatial redistribution of regulators like PTEN[1, 7];
4. Cytometry & Surface Marker Profiling: Flow cytometry and Cytometry by Time-of-Flight (CyTOF / Mass Cytometry) to quantify cell surface receptor dynamics and classify distinct activation subpopulations[13,14].

Taxonomic applicability:
Representative studies focused on mammals (humans, lab mice, lab rats).

References:
[1] Vringer E, Tait SWG. Mitochondria and cell death-associated inflammation. Cell Death Differ. 2023 Feb;30(2):304-312. doi: 10.1038/s41418-022-01094-w. Epub 2022 Nov 29. PMID: 36447047; PMCID: PMC9950460.
[2] Tigano M, Vargas DC, Tremblay-Belzile S, Fu Y, Sfeir A. Nuclear sensing of breaks in mitochondrial DNA enhances immune surveillance. Nature. 2021 Mar;591(7850):477-481. doi: 10.1038/s41586-021-03269-w. Epub 2021 Feb 24. PMID: 33627873.
[3] Dhir A, Dhir S, Borowski LS, Jimenez L, Teitell M, Rötig A, Crow YJ, Rice GI, Duffy D, Tamby C, Nojima T, Munnich A, Schiff M, de Almeida CR, Rehwinkel J, Dziembowski A, Szczesny RJ, Proudfoot NJ. Mitochondrial double-stranded RNA triggers antiviral signalling in humans. Nature. 2018 Aug;560(7717):238-242. doi: 10.1038/s41586-018-0363-0. Epub 2018 Jul 25. PMID: 30046113; PMCID: PMC6570621.
[4] Giampazolias E, Zunino B, Dhayade S, Bock F, Cloix C, Cao K, Roca A, Lopez J, Ichim G, Proïcs E, Rubio-Patiño C, Fort L, Yatim N, Woodham E, Orozco S, Taraborrelli L, Peltzer N, Lecis D, Machesky L, Walczak H, Albert ML, Milling S, Oberst A, Ricci JE, Ryan KM, Blyth K, Tait SWG. Mitochondrial permeabilization engages NF-κB-dependent anti-tumour activity under caspase deficiency. Nat Cell Biol. 2017 Sep;19(9):1116-1129. doi: 10.1038/ncb3596. Epub 2017 Aug 28. PMID: 28846096; PMCID: PMC5624512.
[5] Vince JE, De Nardo D, Gao W, Vince AJ, Hall C, McArthur K, Simpson D, Vijayaraj S, Lindqvist LM, Bouillet P, Rizzacasa MA, Man SM, Silke J, Masters SL, Lessene G, Huang DCS, Gray DHD, Kile BT, Shao F, Lawlor KE. The Mitochondrial Apoptotic Effectors BAX/BAK Activate Caspase-3 and -7 to Trigger NLRP3 Inflammasome and Caspase-8 Driven IL-1β Activation. Cell Rep. 2018 Nov 27;25(9):2339-2353.e4. doi: 10.1016/j.celrep.2018.10.103. PMID: 30485804.
[6] Chauhan D, Bartok E, Gaidt MM, Bock FJ, Herrmann J, Seeger JM, Broz P, Beckmann R, Kashkar H, Tait SWG, Müller R, Hornung V. BAX/BAK-Induced Apoptosis Results in Caspase-8-Dependent IL-1β Maturation in Macrophages. Cell Rep. 2018 Nov 27;25(9):2354-2368.e5. doi: 10.1016/j.celrep.2018.10.087. PMID: 30485805.
[7] Zhang F, Xia Y, Su J, Quan F, Zhou H, Li Q, Feng Q, Lin C, Wang D, Jiang Z. Neutrophil diversity and function in health and disease. Signal Transduct Target Ther. 2024 Dec 6;9(1):343. doi: 10.1038/s41392-024-02049-y. PMID: 39638788; PMCID: PMC11627463.
[8] Xu G, Deng F, Zuo Q, Liu L, Dou K, Cheng Z, Cao W, Luo C, Yu C, Liu S, Zhu Y. Virus-inducible IGFALS facilitates innate immune responses by mediating IRAK1 and TRAF6 activation. Cell Mol Immunol. 2021 Jun;18(6):1587-1589. doi: 10.1038/s41423-021-00649-0. Epub 2021 Mar 4. PMID: 33664485; PMCID: PMC8167138.
[9] Coppin L, Jannin A, Ait Yahya E, Thuillier C, Villenet C, Tardivel M, Bongiovanni A, Gaston C, de Beco S, Barois N, van Seuningen I, Durand E, Bonnefond A, Vienne JC, Vamecq J, Figeac M, Vincent A, Delacour D, Porchet N, Pigny P. Galectin-3 modulates epithelial cell adaptation to stress at the ER-mitochondria interface. Cell Death Dis. 2020 May 12;11(5):360. doi: 10.1038/s41419-020-2556-3. PMID: 32398681; PMCID: PMC7217954.
[10] Salcher S, Sturm G, Horvath L, Untergasser G, Kuempers C, Fotakis G, Panizzolo E, Martowicz A, Trebo M, Pall G, Gamerith G, Sykora M, Augustin F, Schmitz K, Finotello F, Rieder D, Perner S, Sopper S, Wolf D, Pircher A, Trajanoski Z. High-resolution single-cell atlas reveals diversity and plasticity of tissue-resident neutrophils in non-small cell lung cancer. Cancer Cell. 2022 Dec 12;40(12):1503-1520.e8. doi: 10.1016/j.ccell.2022.10.008. Epub 2022 Nov 10. PMID: 36368318; PMCID: PMC9767679.
[11] Santos JC, Dick MS, Lagrange B, Degrandi D, Pfeffer K, Yamamoto M, Meunier E, Pelczar P, Henry T, Broz P. LPS targets host guanylate-binding proteins to the bacterial outer membrane for non-canonical inflammasome activation. EMBO J. 2018 Mar 15;37(6):e98089. doi: 10.15252/embj.201798089. Epub 2018 Feb 19. PMID: 29459437; PMCID: PMC5852652.
[12] Li P, Jiang W, Yu Q, Liu W, Zhou P, Li J, Xu J, Xu B, Wang F, Shao F. Ubiquitination and degradation of GBPs by a Shigella effector to suppress host defence. Nature. 2017 Nov 16;551(7680):378-383. doi: 10.1038/nature24467. Epub 2017 Oct 11. PMID: 29144452.
[13] Wigerblad G, Cao Q, Brooks S, Naz F, Gadkari M, Jiang K, Gupta S, O'Neil L, Dell'Orso S, Kaplan MJ, Franco LM. Single-Cell Analysis Reveals the Range of Transcriptional States of Circulating Human Neutrophils. J Immunol. 2022 Aug 15;209(4):772-782. doi: 10.4049/jimmunol.2200154. PMID: 35858733; PMCID: PMC9712146.
[14] Montaldo E, Lusito E, Bianchessi V, Caronni N, Scala S, Basso-Ricci L, Cantaffa C, Masserdotti A, Barilaro M, Barresi S, Genua M, Vittoria FM, Barbiera G, Lazarevic D, Messina C, Xue E, Marktel S, Tresoldi C, Milani R, Ronchi P, Gattillo S, Santoleri L, Di Micco R, Ditadi A, Belfiori G, Aleotti F, Naldini MM, Gentner B, Gardiman E, Tamassia N, Cassatella MA, Hidalgo A, Kwok I, Ng LG, Crippa S, Falconi M, Pettinella F, Scapini P, Naldini L, Ciceri F, Aiuti A, Ostuni R. Cellular and transcriptional dynamics of human neutrophils at steady state and upon stress. Nat Immunol. 2022 Oct;23(10):1470-1483. doi: 10.1038/s41590-022-01311-1. Epub 2022 Sep 22. PMID: 36138183; PMCID: PMC7615267.